Pamidronate
Bos taurus, Comparative Toxicogenomics Database, MeSH D000077268

Effects on cell and tissue processes:
- Pamidronate results in decreased cell population proliferation, in Adrenal Cortex, Cells, Cultured (PMID 12208672)
